# Defects in lysosomal trafficking
KEGG disease H02128
Category: Inherited metabolic disorder

Defects in lysosomal trafficking are lysosomal storage disorders caused by the genetic defect of non-lysosomal proteins. Niemann-Pick type C leads to lysosomal storage of unesterified cholesterol and gangliosides. Mucolipidosis II/III are diseases of lysosomal protein trafficking. Mucolipidosis IV affects the LDL-receptor mediated endocytosis pathway. Hermansky-Pudlak syndrome and Chediak-Higashi syndrome are disorders of vesicle formation and trafficking.

Parent group
- Lysosomal storage disease

Subgroups
- Niemann-Pick disease type C
- Mucolipidosis II (MLII)
- Mucolipidosis III
- Mucolipidosis IV
- Hermansky-Pudlak syndrome
- Chediak-Higashi syndrome

Classification
- Human diseases in ICD-11 classification > 05 Endocrine, nutritional or metabolic diseases > Metabolic disorders > Inborn errors of metabolism > 5C56  Lysosomal diseases

Cross-references
- ICD-11: 5C56.Y
- MeSH: D016464

References
- Dierks T et al. Molecular basis of multiple sulfatase deficiency, mucolipidosis II/III and Niemann-Pick C1 disease - Lysosomal storage disorders caused by defects of non-lysosomal proteins. Biochim Biophys Acta 1793:710-25 (2009) doi:10.1016/j.bbamcr.2008.11.015
- Jansen SM et al. Delayed lysosomal metabolism of lipids in mucolipidosis type IV fibroblasts after LDL-receptor-mediated endocytosis. J Inherit Metab Dis 24:577-86 (2001) doi:10.1023/A:1012467827719
- Huizing M et al. Hermansky-Pudlak syndrome and Chediak-Higashi syndrome: disorders of vesicle formation and trafficking. Thromb Haemost 86:233-45 (2001) doi:10.1055/s-0037-1616221
